EC 3.4.23.17: pro-opiomelanocortin converting enzyme

Reaction catalysed:
- Cleavage at paired basic residues in certain prohormones, either between them, or on the carboxyl side
Other names: prohormone converting enzyme
Comments:
- A 70 kDa membrane-bound enzyme isolated from cattle pituitary secretory vesicle.
- Formerly EC 3.4.99.38.
Class: Hydrolases (EC 3.-.-.-) > Acting on peptide bonds (peptidases) (EC 3.4.-.-) > Aspartic endopeptidases (EC 3.4.23.-)
